Pathway: D-alanine biosynthesis
Organism: Coxiella burnetii (strain RSA 331 / Henzerling II)

Class: Amino-acid biosynthesis

Sub-pathway: D-alanine from L-alanine
Step 1 of 1: Alanine racemase, gene alr (COXBURSA331_A1082), UniProt A9ND48, EC 5.1.1.1
  L-alanine = D-alanine [RHEA:20249]
  Cofactors: pyridoxal 5'-phosphate
  Function: Catalyzes the interconversion of L-alanine and D-alanine. May also act on other amino acids.
  Evidence for the pathway: by sequence model
